Ex vivo Transposon-Mediated Genetic Screens for Cancer Gene Discovery
Ex vivo Transposon-Mediated Genetic Screens for Cancer Gene Discovery. Kathryn A. O’Donnell, et al. Methods Mol Biol. 2019;1907:145-157. PMC6296821, F1

IL3 is a cytokine that regulates the growth and differentiation of hematopoietic cell populations. It is a growth factor for B lymphocytes, and promotes survival for a number of different cell types. When IL3 binds to its heterodimeric receptor, this leads to activation of downstream pathways including JAK/STAT, PI-3K/AKT and MAPK. We hypothesized that comprehensive mutagenesis of Ba/F3 cells, which normally require IL3 for growth, would reveal novel genes that promote signaling through the IL3 pathway.

Automatic matches of the figure's words to Homo sapiens gene names (unchecked): GRB2, JAK2, IL3RA
